A KEGG ortholog group

Pathways:
RNA polymerase (map03020)

Functional classification:
KEGG Orthology (KO) > Brite Hierarchies > Protein families: genetic information processing > Transcription machinery
Transcription machinery > Eukaryotic type > RNA polymerase I system > RNA polymerase I > Pol I specific subunits
RNA polymerases [br01611.html] > RNA polymerases in prokaryotes and eukaryotes

This ortholog is DNA-directed RNA polymerase I subunit RPA34.
KEGG ortholog K03003
Symbol: RPA34

Genes in model organisms:
Saccharomyces cerevisiae (budding yeast): RPA34

References:
Kuhn CD et al. Functional architecture of RNA polymerase I. Cell 131:1260-72 (2007) doi:10.1016/j.cell.2007.10.051
